Kinetic measurements of one enzymatic reaction
Homo sapiens: enzyme, RPTOR (Q8N122), MTOR (P42345), RPTOR (Q8N122), MTOR (P42345). Source: Quantification of the effect of amino acids on an integrated mTOR and insulin signaling pathway (PMID 19756306).
  forward direction
  reverse direction

Reaction: Raptor + mTOR <-> mTOR_Raptor (SABIO-RK)